DUMP biosynthesis in Clostridium acetobutylicum (strain ATCC 824 / DSM 792 / JCM 1419 / IAM 19013 / LMG 5710 / NBRC 13948 / NRRL B-527 / VKM B-1787 / 2291 / W)

Class: Pyrimidine metabolism

Sub-pathway: dUMP from dCTP
Step 1 of 1: dCTP deaminase, dUMP-forming, gene dcd (CA_C0025), UniProt Q97N13, EC 3.5.4.30
  dCTP + 2 H2O = dUMP + NH4(+) + diphosphate [RHEA:19205]
  Function: Bifunctional enzyme that catalyzes both the deamination of dCTP to dUTP and the hydrolysis of dUTP to dUMP without releasing the toxic dUTP intermediate.
  Evidence for the pathway: by sequence model

Sub-pathway: dUMP from dCTP (dUTP route)
Step 2 of 2: Deoxyuridine 5'-triphosphate nucleotidohydrolase, gene dut (CA_C1425), UniProt Q97J61, EC 3.6.1.23
  dUTP + H2O = dUMP + diphosphate + H(+) [RHEA:10248]
  Cofactors: Mg(2+)
  Evidence for the pathway: by sequence model
